Operon: Periplasmic Binding Protein Inner Membrane Protein Controlled by araC II (SMP0002199, PW002267)

Organism: Escherichia coli
Category: Protein

Description
The periplasmic binding protein inner membrane protein operon is a polycystronic operon consisting of araF, araG, and araH. This operon's transcription is controlled either by a CRP-cAMP DNA-binding transcriptional dual regulator binding to a a site 42 bp upstream of the transcription start site, or by a bound AraC which binds either to 70, 91, 145 or 166 bp upstream of the transcription start site

Reactions and transport
1. AraC-Arabinose DNA-binding transcriptional activator (araC) => AraC-Arabinose DNA-binding transcriptional activator (araC) (the change is not specified)
2. RNA polymerase sigma 70 (rpoC, rpoB, rpoA, rpoD) => RNA polymerase sigma 70 (rpoC, rpoB, rpoA, rpoD) (the change is not specified)
3. RNA polymerase sigma 70 (rpoC, rpoB, rpoA, rpoD) => Promoter + RNA polymerase sigma 70 (rpoC, rpoB, rpoA, rpoD)

Proteins
DNA-directed RNA polymerase subunit beta (rpoB, P0A8V2); DNA-directed RNA polymerase subunit beta' (rpoC, P0A8T7); AraC-Arabinose DNA-binding transcriptional activator (araC, P0A9E0); RNA polymerase, sigma 70 (sigma D) factor (rpoD, P00579); DNA-directed RNA polymerase subunit alpha (rpoA, P0A7Z4)